A KEGG ortholog group

## Functional classification
KEGG Orthology (KO) > Not Included in Pathway or Brite > Unclassified: metabolism > Enzymes with EC numbers
Enzymes > 1. Oxidoreductases > 1.1  Acting on the CH-OH group of donors > 1.1.98  With other, known, physiological acceptors > 1.1.98.2  glucose-6-phosphate dehydrogenase (coenzyme-F420)

This ortholog is coenzyme F420-dependent glucose-6-phosphate dehydrogenase.
KEGG ortholog K15510
Symbol: fgd1
EC: 1.1.98.2

## Genes in model organisms
Mycobacterium tuberculosis H37Rv: fgd1

## Cross-references
COG: COG2141

## References
Purwantini E and Daniels L. Purification of a novel coenzyme F420-dependent glucose-6-phosphate dehydrogenase from Mycobacterium smegmatis. J Bacteriol 178:2861-6 (1996) PMID:8631674
Bashiri G et al. Expression, purification and crystallization of native and selenomethionine labeled Mycobacterium tuberculosis FGD1 (Rv0407) using a Mycobacterium smegmatis expression system. Protein Expr Purif 54:38-44 (2007) doi:10.1016/j.pep.2007.01.014
